Organism: Homo sapiens
Source: CellTypist, cell type

Members (25):
- ANKRD34B, CALB2, CD24, CD79B, CTAG2, CUX2, DNTT, DUSP26, IGHE, IGHV7-4-1, IGLL1, IGLL5, IL7R, MKI67, MME, OR2A25, PRDM16, RAG1, SOX17, SYCP1, TCL1A, TRAV24, TRBV10-1, VPREB1, ZCCHC7

Category: B-cell lineage